Organism: Homo sapiens
EC: 1.1.99.39
Location: Mitochondrion (Probable)
General function: Involved in catalytic activity
Specific function: Catalyzes the oxidation of D-2-hydroxyglutarate to alpha-ketoglutarate.
Domains: FAD-oxidase_C (PF02913), FAD_binding_4 (PF01565)

Reactions:
D-2-Hydroxyglutaric acid + acceptor = Oxoglutaric acid + reduced acceptor (experimental data)

Pathways:
The oncogenic action of D-2-hydroxyglutarate in  Hydroxygluaricaciduria (SMP02359)

Associated metabolites:
Cobalt; FAD; D-2-Hydroxyglutaric acid; Oxoglutaric acid; 2-Hydroxyglutarate

Gene Ontology:
Biological process: response to cobalt ion; response to zinc ion; response to manganese ion; cellular protein metabolic process; 2-oxoglutarate metabolic process
Cellular component: mitochondrial matrix
Function: binding; nucleoside binding; purine nucleoside binding; adenyl nucleotide binding; catalytic activity; oxidoreductase activity; fad or fadh2 binding
Molecular function: UDP-N-acetylmuramate dehydrogenase activity; (R)-2-hydroxyglutarate dehydrogenase activity; flavin adenine dinucleotide binding

References:
PMID 15815621, PMID 15489334, PMID 15070399, PMID 15609246, PMID 16037974, PMID 16081310, PMID 16442322

Protein: D-2-hydroxyglutarate dehydrogenase, mitochondrial (gene D2HGDH, UniProt Q8N465, HMDBP02431, locus 2q37.3)